# STK10 (serine/threonine kinase 10)

Organism: Homo sapiens
Source: PhosphoSitePlus kinase-substrate dataset
Notation: residue and position, then seven residues on each side, with modifiable residues in lower case

Substrates (4):
- EZR (ezrin): T567 QGRDkyKtLRQIRQG in ERM_C (in vivo and in vitro)
- MSN (moesin): T558 LGRDKyKtLRQIRQG in ERM_C (in vivo and in vitro)
- PLK1 (polo like kinase 1): T210 YDGERKktLCGtPNy in Pkinase (in vitro)
- RDX (radixin): T564 AGRDKyKtLRQIRQG in ERM_C (in vivo and in vitro)
